Reaction: D-ribulose 1-phosphate = glycolaldehyde + dihydroxyacetone phosphate
Mass and charge balanced.
Compounds:
- D-ribulose 1-phosphate (MNXM1368536; chebi:71680), C5H9O8P, charge -2, SMILES O=C(COP(=O)([O-])[O-])[C@H](O)[C@H](O)CO
- glycolaldehyde (MNXM734590; chebi:17071), C2H4O2, charge 0, SMILES O=CCO
- dihydroxyacetone phosphate (MNXM77; chebi:57642), C3H5O6P, charge -2, SMILES O=C(CO)COP(=O)([O-])[O-]

The same reaction in each source database:
- KEGG: D-Ribulose 1-phosphate <=> Glycerone phosphate + Glycolaldehyde
- MetaCyc: D-ribulose 1-phosphate <=> glycolaldehyde + glycerone phosphate
- Rhea: D-ribulose 1-phosphate = glycolaldehyde + dihydroxyacetone phosphate
- ModelSEED: D-ribulose-1-P = Glycerone-phosphate + Glycolaldehyde
- VMH: D-Xylulose 1-phosphate => Dihydroxyacetone phosphate + glycolaldehyde

Names: D-ribulose 1-phosphate glycolaldehyde-lyase (glycerone-phosphate-forming); DARABALDOL-RXN.c; L-fuculose-phosphate aldolase
EC numbers: 4.1.2.-; 4.1.2.17 (L-fuculose-phosphate aldolase)
Source identifiers: KEGG R12696, MetaCyc DARABALDOL-RXN, Rhea 64872, ModelSEED rxn19443, VMH FBA4
MetaNetX MNXR115814
